Beta-galactosidase (lacZ, b0344, UniProt P00722); also called Beta-gal, Lactase

Organism: Escherichia coli K-12 MG1655
EC: 3.2.1.23
Location: Cytoplasmic
General function: Involved in beta-galactosidase activity
Specific function: Hydrolysis of terminal non-reducing beta-D- galactose residues in beta-D-galactosides

Reactions
beta-D-Galactosyl-1,4-beta-D-glucosylceramide + Water <=> Glucosylceramide + D-Galactose
3-Ketolactose + Water <=> 3-Keto-beta-D-galactose + b-D-Glucose
Lactose + Water <=> D-Glucose + D-Galactose
alpha-Lactose + Water => beta-D-Galactose + Beta-D-Glucose + b-D-Glucose

Metabolites
alpha-D-Glucose; alpha-Lactose; b-D-Glucose; beta-D-Galactose; D-Galactose; D-Glucose; Galactan; Water

Gene Ontology
Component: beta-galactosidase complex; macromolecular complex; protein complex
Function: beta-galactosidase activity; binding; carbohydrate binding; catalytic activity; cation binding; galactosidase activity; hydrolase activity; hydrolase activity, acting on glycosyl bonds; hydrolase activity, hydrolyzing O-glycosyl compounds; ion binding
Process: carbohydrate metabolic process; metabolic process; primary metabolic process

References
PMID 9278503, PMID 6444453, PMID 6246435, PMID 6411710, PMID 1350782, PMID 16738553, PMID 6420154, PMID 12578395, PMID 11310566, PMID 114210, PMID 8008071, PMID 4562709, PMID 14621996, PMID 11732897, PMID 11045615, PMID 6313347, PMID 7577931, PMID 15950161, PMID 8662937, PMID 9665715, PMID 17126292, PMID 15060622